MNXR134342: reaction in the MetaNetX namespace

Reaction: Cbl (MNXM1104756) + NADP(+) (MNXM5) + hydrogen cyanide (MNXM727657) = Vitamin B12 (MNXM736797) + NADPH (MNXM738702)
Not balanced or not checked.
Compounds:
- Cbl (MNXM1104756; seedM:cpd00635), C62H87CoN13O14P, charge -2, SMILES CC1=C(C)C=C2C(=C1)N1C=[N+]2[C@H]2O[C@H](CO)[C@@H](OP(=O)([O-])O[C@H](C)CNC(=O)CC[C@@]3(C)C4=C(C)C5=[N+]6C(=CC7=C(CCC(N)=O)[C@](C)(CC(N)=O)C8=C(C)C9=[N+]%10[C@@](C)([C@@H]([C@@H]3CC(N)=O)N4[Co-4]16%10N78)[C@@](C)(CC(N)=O)[C@@H]9CCC(N)=O)C(C)(C)[C@@H]5CCC(N)=O)[C@H]2O
- NADP(+) (MNXM5; chebi:58349), C21H25N7O17P3, charge -3, SMILES NC(=O)C1=CC=C[N+]([C@@H]2O[C@H](COP(=O)([O-])OP(=O)([O-])OC[C@H]3O[C@@H](N4C=NC5=C4N=CN=C5N)[C@H](OP(=O)([O-])[O-])[C@@H]3O)[C@@H](O)[C@H]2O)=C1
- hydrogen cyanide (MNXM727657; chebi:18407), CHN, charge 0, SMILES [H]C#N
- Vitamin B12 (MNXM736797; seedM:cpd03424), C62H90CoN13O14P*, charge 2, SMILES [*][Co+]N1/C2=C(/C)C3=[NH+]/C(=C\C4=[NH+]/C(=C(/C)C5=N[C@@](C)(C1[C@H](CC(N)=O)[C@@]2(C)CCC(=O)NC[C@@H](C)OP(=O)([O-])O[C@H]1[C@@H](O)[C@@H](N2C=NC6=CC(C)=C(C)C=C62)O[C@@H]1CO)[C@@](C)(CC(N)=O)[C@@H]5CCC(N)=O)[C@@](C)(CC(N)=O)[C@@H]4CCC(N)=O)C(C)(C)[C@@H]3CCC(N)=O
- NADPH (MNXM738702; chebi:57783), C21H26N7O17P3, charge -4, SMILES NC(=O)C1=CN([C@@H]2O[C@H](COP(=O)([O-])OP(=O)([O-])OC[C@H]3O[C@@H](N4C=NC5=C4N=CN=C5N)[C@H](OP(=O)([O-])[O-])[C@@H]3O)[C@@H](O)[C@H]2O)C=CC1

The same reaction in each source database:
- ModelSEED rxn02152: NADP + HCN + Cbl = NADPH + Vitamin B12
